Expression and Prognostic Significance of PDIA3 in Cervical Cancer
Expression and Prognostic Significance of PDIA3 in Cervical Cancer. Jing Zhang, et al. Int J Genomics. 2022;2022:4382645. PMC9674421, F11

KEGG pathway of PDIA3 differentially co-expressed genes.

Automatic matches of the figure's words to Homo sapiens gene names (unchecked): ATF4, ATF6, HLA-DRB1, BAX, 100187907, SVIP, UBE2G2, UBC, SKP1
